MIR1233-1 (Homo sapiens): relations recorded in Comparative Toxicogenomics Database

MIR1233-1 is affected by cadmium atom [PMID 22562489].